Organism: Homo sapiens
Source: iPTMnet

Substrates (phosphorylation sites) (1):
- AKT1 (AKT serine/threonine kinase 1): T308 (RLIMS-P); PMID 9368760

Enzyme: Pdk1
